# Gadopentetate dimeglumine (JAN/USP)
KEGG drug D01707
Also called: Magnevist (TN)

Properties:
Formula: C14H20N3O10. (C7H17NO5)2. Gd
Exact mass: 938.2603
Mol weight: 938.00

Efficacy:
Diagnostic aid (contrast medium)

Classification:
Anatomical Therapeutic Chemical (ATC) classification > V VARIOUS > V08 CONTRAST MEDIA > V08C MAGNETIC RESONANCE IMAGING CONTRAST MEDIA > V08CA Paramagnetic contrast media > V08CA01 Gadopentetic acid

Comment:
ATC code: V08CA01
Chemical structure group: DG01182

Cross-references:
CAS: 86050-77-3
PubChem: 7848770
LigandBox: D01707
NIKKAJI: J2.173.567A
